Organism: Clostridium beijerinckii (strain ATCC 51743 / NCIMB 8052) (Clostridium acetobutylicum)

Member: Cobyric acid synthase, gene cobQ (Cbei_1272), UniProt A6LSX2
  Function: Catalyzes amidations at positions B, D, E, and G on adenosylcobyrinic A,C-diamide. NH(2) groups are provided by glutamine, and one molecule of ATP is hydrogenolyzed for each amidation.
  Evidence for the pathway: by sequence model

Sub-pathway: cob(II)yrinate a,c-diamide from sirohydrochlorin (anaerobic route)
Step 6 of 10: Cobalt-precorrin-5B C(1)-methyltransferase, gene cbiD (Cbei_2312), UniProt A6LVU2, EC 2.1.1.195
  Co-precorrin-5B + S-adenosyl-L-methionine = Co-precorrin-6A + S-adenosyl-L-homocysteine [RHEA:26285]
  Function: Catalyzes the methylation of C-1 in cobalt-precorrin-5B to form cobalt-precorrin-6A.
  Evidence for the pathway: by sequence model

Sub-pathway: adenosylcobalamin from cob(II)yrinate a,c-diamide
Step 7 of 7: Adenosylcobinamide-GDP ribazoletransferase, gene cobS (Cbei_1265), UniProt A6LSW5, EC 2.7.8.26
  alpha-ribazole + adenosylcob(III)inamide-GDP = adenosylcob(III)alamin + GMP + H(+) [RHEA:16049]
  alpha-ribazole 5'-phosphate + adenosylcob(III)inamide-GDP = adenosylcob(III)alamin 5'-phosphate + GMP + H(+) [RHEA:23560]
  Cofactors: Mg(2+)
  Location: Cell membrane; Multi-pass membrane protein
  Evidence for the pathway: by sequence model

Pathway: adenosylcobalamin biosynthesis (cofactor biosynthesis) in Clostridium beijerinckii (strain ATCC 51743 / NCIMB 8052) (Clostridium acetobutylicum).
